Organism: Homo sapiens
Source: miRTarBase
Content: experimentally tested microRNA to target interactions; genes are those of the organism named

Repressed targets with strong evidence (2):
- NRF1 (nuclear respiratory factor 1): Luciferase reporter assay, qRT-PCR, Western blot; PMID 26201446
- WNT11 (Wnt family member 11): Luciferase reporter assay, Western blotting, Immunohistochemistry (IHC), qRT-PCR, Flow cytometry; PMID 33142356

Weak evidence from HITS-CLIP, PMID 19536157 (6):
IFNAR2, KIF6, MED7, SERP1, SPECC1, SPTLC3

Weak evidence from HITS-CLIP, PMID 21572407 (13):
- XPO5 (exportin 5)
- RRP36 (ribosomal RNA processing 36)
- MAFF (MAF bZIP transcription factor F)
- COL13A1 (collagen type XIII alpha 1 chain)
- THAP6 (THAP domain containing 6)
- GPR155 (G protein-coupled receptor 155)
- MED29 (mediator complex subunit 29)
- ANKRD36 (ankyrin repeat domain 36)
- RNF216 (ring finger protein 216)
- ACTR5 (actin related protein 5)
- DNAJB13 (DnaJ heat shock protein family (Hsp40) member B13)
- ST3GAL1 (ST3 beta-galactoside alpha-2,3-sialyltransferase 1)
- FANCC (FA complementation group C)

Weak evidence from HITS-CLIP, PMID 22927820 (1):
ACOT9

Weak evidence from HITS-CLIP, PMID 23313552 (11):
- BCL2L15 (BCL2 like 15)
- C3orf62 (chromosome 3 open reading frame 62)
- KCNA7 (potassium voltage-gated channel subfamily A member 7)
- KIAA1143 (KIAA1143)
- LYRM4 (LYR motif containing 4)
- MRPS25 (mitochondrial ribosomal protein S25)
- NASP (nuclear autoantigenic sperm protein)
- PTPDC1 (protein tyrosine phosphatase domain containing 1)
- RUNDC1 (RUN domain containing 1)
- SLC35E1 (solute carrier family 35 member E1)
- SLC68A1 (solute carrier family 68 member 1)

Weak evidence from HITS-CLIP, PMID 23706177 (2):
- FLG2 (filaggrin 2)
- SAR1A (secretion associated Ras related GTPase 1A)

Weak evidence from HITS-CLIP, PMID 23824327 (184):
ALG1, SLC1A5, MCM8, SLC25A33, RBM23, CYB5D1, ALG14, ESYT2, ACP6, SF3A1, CENPM, MYH11, RPS15A, ZNF573, COMMD9, DPY19L4, TMEM250, SLC38A9, KAT7, MAPK1, BAMBI, FADS6, KCMF1, UNC13A, POGLUT3,
BMERB1, ORAI2, ZBTB8A, PIGG, TMCO1, SYNPO2L, MRI1, RAB10, METTL27, FIG4, ZNF841, TLCD4, SLC35E2B, PRR23A, MEAF6, MPLKIP, LRRC3C, ZNF655, NAA50, HS3ST1, SLC16A5, MKLN1, VEZT, OPTN, TECPR1,
MED18, FMN1, DGKE, RGS9BP, ARIH2OS, SEC23B, SBNO1, CEP89, FLYWCH2, THAP2, GK5, CNDP1, QPRT, SLC60A2, SPIB, SIK2, PGBD5, LILRA2, CLK4, HEYL, SMTNL2, OMD, KRABD2, ODF4, ZNF74,
IL2RA, ESF1, TASL, SNTB2, ROMO1, CCS, GDE1, PLEKHS1, PSMB5, MRPL17, SLC16A10, PTGR2, WDR31, TCF23, TIGD6, TDRD1, GMEB1, ARHGEF5, DCAF7, YME1L1, PLEKHM3, F2, SGO1, PLXDC2, MTAP,
ADM2, ARL17B, NOM1, STXBP2, GP2, BMS1, TAS2R5, TEP1, NKPD1, WWC1, TIAL1, POLR2D, CCR6, CINP, LRCH3, PGBD4, KDELR1, ERGIC1, TMEM40, IBA57, MASTL, SSTR2, RPS6KA5, TSHZ2, VSIG1,
IYD, PTCD3, HLA-E, CYP20A1, NKAP, RAB11FIP1, MAP4K2, NCBP3, DUSP18, RNF170, NFE2L1, RNF19B, SLC35E3, GARIN1A, PXMP4, CDK4, ABCA6, NIP7, ZYG11B, ZNF281, ANKRD9, FAM120AOS, RNF157, TERF2, AGAP9,
OLA1, ELK1, MTO1, WDR17, ENTPD1, PDP2, F2RL1, CHDH, ADCY2, NFX1, MOGAT1, HACD4, LRAT, DNPEP, RBL1, XKR6, RFC2, C3, JPH2, PROSER2, AKR7L, BROX, FAM217B, XKR4, ST3GAL2,
NARS1, MYCBP, CCDC142, SMG1, XIAP, RABL3, INO80, LIN52, ZNF431

Weak evidence from HITS-CLIP, PMID 24906430 (13):
- ANG (angiogenin)
- POM121L7P (POM121 transmembrane nucleoporin like 7 pseudogene)
- SNX22 (sorting nexin 22)
- ZFP14 (ZFP14 zinc finger protein)
- SYAP1 (synapse associated protein 1)
- IDS (iduronate 2-sulfatase)
- RHBDL2 (rhomboid like 2)
- PHLDA3 (pleckstrin homology like domain family A member 3)
- LIMS1 (LIM zinc finger domain containing 1)
- ABL2 (ABL proto-oncogene 2, non-receptor tyrosine kinase)
- BTN3A2 (butyrophilin subfamily 3 member A2)
- CRISPLD2 (cysteine rich secretory protein LCCL domain containing 2)
- HEBP2 (heme binding protein 2)

Weak evidence from HITS-CLIP, PMID 27418678 (17):
CALCOCO2, CRPPA, FAM9B, GFPT1, GLB1L, LUC7L, MAGT1, METTL2B, PIGX, PTPN2, SLITRK3, TNIP3, TRARG1, TSPAN31, TTLL12, UBE2G2, ZC3H15

Weak evidence from PAR-CLIP, PMID 20371350 (5):
HM13, PKNOX1, PRSS16, TOB2, ZNF322P1

Weak evidence from PAR-CLIP, PMID 21572407 (9):
FBXO28, ORC6, LMNB2, ERC1, CLIC4, PPIC, RBM43, HDDC2, AP1S1

Weak evidence from PAR-CLIP, PMID 22012620 (12):
GALNT3, SLC4A1, YIPF4, ABCF1, YWHAB, TIMM29, HSPA4L, PARVB, SEPTIN2, RBM47, NAGK, PATZ1

Weak evidence from PAR-CLIP, PMID 22100165 (2):
- CYP3A5 (cytochrome P450 family 3 subfamily A member 5)
- FBXW11 (F-box and WD repeat domain containing 11)

Weak evidence from PAR-CLIP, PMID 22291592 (2):
PRMT3 NUS1

Weak evidence from PAR-CLIP, PMID 23446348 (13):
- MCAM (melanoma cell adhesion molecule)
- ZNF354B (zinc finger protein 354B)
- FBXO27 (F-box protein 27)
- GLUL (glutamate-ammonia ligase)
- SLC2A3 (solute carrier family 2 member 3)
- GRB10 (growth factor receptor bound protein 10)
- GTF2F1 (general transcription factor IIF subunit 1)
- CDK19 (cyclin dependent kinase 19)
- BIRC5 (baculoviral IAP repeat containing 5)
- NCAPD2 (non-SMC condensin I complex subunit D2)
- COPA (coat protein complex I subunit alpha)
- TOMM70 (translocase of outer mitochondrial membrane 70)
- ARL5B (ARF like GTPase 5B)

Weak evidence from PAR-CLIP, PMID 23592263 (22):
- FBXO21 (F-box protein 21)
- CDKL1 (cyclin dependent kinase like 1)
- SHISAL1 (shisa like 1)
- SLC7A5 (solute carrier family 7 member 5)
- OSBPL10 (oxysterol binding protein like 10)
- PIGO (phosphatidylinositol glycan anchor biosynthesis class O)
- HIC2 (HIC ZBTB transcriptional repressor 2)
- FOXK2 (forkhead box K2)
- FHL2 (four and a half LIM domains 2)
- RHOA (ras homolog family member A)
- WSB1 (WD repeat and SOCS box containing 1)
- TNFSF14 (TNF superfamily member 14)
- SUMO1 (small ubiquitin like modifier 1)
- MRPL52 (mitochondrial ribosomal protein L52)
- MAFK (MAF bZIP transcription factor K)
- G6PC1 (glucose-6-phosphatase catalytic subunit 1)
- EFNA1 (ephrin A1)
- CDC5L (cell division cycle 5 like)
- LRP3 (LDL receptor related protein 3)
- PKM (pyruvate kinase M1/2)
- EFTUD2 (elongation factor Tu GTP binding domain containing 2)
- REL (REL proto-oncogene, NF-kB subunit)

Weak evidence from PAR-CLIP, PMID 24398324 (4):
- ZNF485 (zinc finger protein 485)
- ACER2 (alkaline ceramidase 2)
- RAB11FIP4 (RAB11 family interacting protein 4)
- UTP4 (UTP4 small subunit processome component)

Weak evidence from PAR-CLIP, PMID 26701625 (14):
- RAB43 (RAB43, member RAS oncogene family)
- NIPA2 (NIPA magnesium transporter 2)
- KCNK5 (potassium two pore domain channel subfamily K member 5)
- MAFG (MAF bZIP transcription factor G)
- SH3GL1 (SH3 domain containing GRB2 like 1, endophilin A2)
- MLF2 (myeloid leukemia factor 2)
- REXO1 (RNA exonuclease 1 homolog)
- G6PD (glucose-6-phosphate dehydrogenase)
- ISY1-RAB43 (ISY1-RAB43 readthrough)
- RPRD1B (regulation of nuclear pre-mRNA domain containing 1B)
- MAPK8IP3 (mitogen-activated protein kinase 8 interacting protein 3)
- BLTP2 (bridge-like lipid transfer protein family member 2)
- RBM38 (RNA binding motif protein 38)
- SMCR8 (SMCR8-C9orf72 complex subunit)

Weak evidence from PAR-CLIP, PMID 27292025 (60):
- AGO3 (argonaute RISC catalytic component 3)
- ZNF106 (zinc finger protein 106)
- SIGLEC6 (sialic acid binding Ig like lectin 6)
- MGAT1 (alpha-1,3-mannosyl-glycoprotein 2-beta-N-acetylglucosaminyltransferase)
- PGCKA1 (PDCD10 and GCKIII kinases associated 1)
- GPR75 (G protein-coupled receptor 75)
- SMYD4 (SET and MYND domain containing 4)
- RACGAP1 (Rac GTPase activating protein 1)
- BORCS7 (BLOC-1 related complex subunit 7)
- POLD4 (DNA polymerase delta 4, accessory subunit)
- DBT (dihydrolipoamide branched chain transacylase E2)
- ZNF154 (zinc finger protein 154)
- PIK3R2 (phosphoinositide-3-kinase regulatory subunit 2)
- HEATR5A (HEAT repeat containing 5A)
- MOGAT3 (monoacylglycerol O-acyltransferase 3)
- SLC10A3 (solute carrier family 10 member 3)
- DOCK11 (dedicator of cytokinesis 11)
- ZNF226 (zinc finger protein 226)
- UROS (uroporphyrinogen III synthase)
- ECE1 (endothelin converting enzyme 1)
- NOL10 (nucleolar protein 10)
- IFITM1 (interferon induced transmembrane protein 1)
- KLHL7 (kelch like family member 7)
- TIMM50 (translocase of inner mitochondrial membrane 50)
- VDR (vitamin D receptor)
- APOBEC3A (apolipoprotein B mRNA editing enzyme catalytic subunit 3A)
- CCDC170 (coiled-coil domain containing 170)
- POFUT4 (protein O-fucosyltransferase 4)
- EEF2K (eukaryotic elongation factor 2 kinase)
- ORC1 (origin recognition complex subunit 1)
- QSOX1 (quiescin sulfhydryl oxidase 1)
- TUBD1 (tubulin delta 1)
- PRPF38A (pre-mRNA processing factor 38A)
- MRPS23 (mitochondrial ribosomal protein S23)
- MIMS2 (mitochondrial inner membrane structural 2)
- ARSA (arylsulfatase A)
- NUDT3 (nudix hydrolase 3)
- SEC14L4 (SEC14 like lipid binding 4)
- CISD2 (CDGSH iron sulfur domain 2)
- LYN (LYN proto-oncogene, Src family tyrosine kinase)
- MPRIP (myosin phosphatase Rho interacting protein)
- VWC2 (von Willebrand factor C domain containing 2)
- GPSM2 (G protein signaling modulator 2)
- GPR161 (G protein-coupled receptor 161)
- TFDP2 (transcription factor Dp-2)
- CORO7 (coronin 7)
- EMC3 (ER membrane protein complex subunit 3)
- KRI1 (KRI1 homolog)
- ALOX5AP (arachidonate 5-lipoxygenase activating protein)
- GALNT6 (polypeptide N-acetylgalactosaminyltransferase 6)
- GRSF1 (G-rich RNA sequence binding factor 1)
- ZNF347 (zinc finger protein 347)
- AKAP5 (A-kinase anchoring protein 5)
- ZNF320 (zinc finger protein 320)
- FFAR1 (free fatty acid receptor 1)
- AK3 (adenylate kinase 3)
- MSRB1 (methionine sulfoxide reductase B1)
- MAPKAPK5 (MAPK activated protein kinase 5)
- MREG (melanoregulin)
- MLXIP (MLX interacting protein)

microRNA: hsa-miR-504-3p
